3alpha,7alpha,24-Trihydroxy-5beta-cholestanoyl-CoA (cpd03231) in ModelSEED biochemistry

formula C48H76N7O20P3S, charge -4, mass 1196.0; SMILES CC(C(=O)SCCNC(=O)CCNC(=O)[C@H](O)C(C)(C)COP(=O)([O-])OP(=O)([O-])OC[C@H]1O[C@@H](n2cnc3c(N)ncnc32)[C@H](O)[C@@H]1OP(=O)([O-])[O-])C(O)CC[C@@H](C)[C@H]1CC[C@H]2[C@@H]3[C@H](O)C[C@@H]4C[C@H](O)CC[C@]4(C)[C@H]3CC[C@]12C; InChIKey SZBMUAIJWNJARR-LUAYSRQUSA-J

KEGG C05448; BiGG thcholoylcoa

Formed in:
- H2O + 3alpha,7alpha-Dihydroxy-5beta-cholest-24-enoyl-CoA <=> 3alpha,7alpha,24-Trihydroxy-5beta-cholestanoyl-CoA (rxn03286, EC 4.2.1.107)
Consumed in:
- NAD + 3alpha,7alpha,24-Trihydroxy-5beta-cholestanoyl-CoA <=> NADH + H+ + 3alpha,7alpha-Dihydroxy-5beta-24-oxocholestanoyl-CoA (rxn03287, EC 1.1.1.35)
- NAD + 3alpha,7alpha,24-Trihydroxy-5beta-cholestanoyl-CoA => NADH + ADP + 3alpha,7alpha-Dihydroxy-5beta-24-oxocholestanoyl-CoA (rxn31684, EC 1.1.1.35)